A KEGG ortholog group

Pathways
* Two-component system (map02020)

Functional classification
* KEGG Orthology (KO) > Brite Hierarchies > Protein families: genetic information processing > Transcription factors
* Transcription factors > Prokaryotic type > Helix-turn-helix > AraC family

This ortholog is AraC family transcriptional regulator, transcriptional regulator required for anaerobic and stationary phase induction of genes.
KEGG ortholog K07780
Symbol: appY

Genes in model organisms
* Escherichia coli K-12 MG1655: appY

Cross-references
* COG: COG2207

References
* Atlung T et al. Isolation, characterization, and nucleotide sequence of appY, a regulatory gene for growth-phase-dependent gene expression in Escherichia coli. J Bacteriol 171:1683-91 (1989) PMID:2537825
* Bougdour A et al. Multiple pathways for regulation of sigmaS (RpoS) stability in Escherichia coli via the action of multiple anti-adaptors. Mol Microbiol 68:298-313 (2008) doi:10.1111/j.1365-2958.2008.06146.x
